Pathway: betaine biosynthesis via choline pathway
Organism: Staphylococcus aureus (strain USA300 / TCH1516)

Class: Amine and polyamine biosynthesis

Sub-pathway: betaine aldehyde from choline (cytochrome c reductase route)
Step 1 of 1: Oxygen-dependent choline dehydrogenase, gene betA (USA300HOU_2605), UniProt A8Z5A4, EC 1.1.99.1, 1.2.1.8
  choline + A = betaine aldehyde + AH2 [RHEA:17433]
  betaine aldehyde + NAD(+) + H2O = glycine betaine + NADH + 2 H(+) [RHEA:15305]
  Cofactors: FAD
  Function: Involved in the biosynthesis of the osmoprotectant glycine betaine. Catalyzes the oxidation of choline to betaine aldehyde and betaine aldehyde to glycine betaine at the same rate.
  Evidence for the pathway: by sequence model
